Reaction: (2Z,4E)-2-hydroxy-5-methyl-6-oxohexa-2,4-dienoate (MNXM1370836) + H(+) (MNXM1) = O2 (MNXM735438) + 4-methylcatechol (MNXM961)
Mass and charge balanced.

The same reaction in each source database:
- MetaCyc: 4-methylcatechol + dioxygen => (2Z,4E)-2-hydroxy-5-methyl-6-oxohexa-2,4-dienoate + H+

Names: catechol 2,3-dioxygenase
EC numbers: 1.13.11.2 (catechol 2,3-dioxygenase)
Source identifiers: MetaCyc RXN-11219
MetaNetX MNXR197437
